Doxycycline
Mus musculus, Comparative Toxicogenomics Database, MeSH D004318

Doxycycline results in decreased expression of protein:
- Mmp2, Mmp9 (PMID 18178469)
- Nos2 (PMID 16365451)

Interactions in context:
- Doxycycline inhibits the reaction [Isoproterenol results in decreased expression of ACTA2 mRNA] (PMID 18089841)
- Doxycycline inhibits the reaction [Isoproterenol results in increased expression of ADA mRNA] (PMID 18089841)
- Doxycycline inhibits the reaction [Isoproterenol results in increased expression of ANG mRNA] (PMID 18089841)
- Doxycycline inhibits the reaction [Isoproterenol results in increased phosphorylation of ATF2 protein] (PMID 18089841)
- Doxycycline inhibits the reaction [Doxorubicin results in increased expression of BAD protein] (PMID 17673183)
- Doxycycline inhibits the reaction [Doxorubicin results in increased expression of BAX protein] (PMID 17673183)
- Doxycycline inhibits the reaction [Doxorubicin results in decreased expression of BCL2 protein] (PMID 17673183)
- Doxycycline inhibits the reaction [Doxorubicin results in decreased expression of BCL2L1 protein] (PMID 17673183)
- Doxycycline inhibits the reaction [Doxorubicin results in increased activity of CASP3 protein] (PMID 17673183)
- Doxycycline inhibits the reaction [Doxorubicin results in increased cleavage of CASP3 protein] (PMID 17673183)
- Doxycycline inhibits the reaction [Isoproterenol results in increased expression of CCNG2 mRNA] (PMID 18089841)
- Doxycycline inhibits the reaction [Isoproterenol results in increased expression of CDKN1A mRNA] (PMID 18089841)
- Doxycycline inhibits the reaction [Isoproterenol results in increased expression of DDIT4 mRNA] (PMID 18089841)
- Doxycycline inhibits the reaction [Isoproterenol results in increased expression of FOS mRNA] (PMID 18089841)
- Doxycycline inhibits the reaction [Isoproterenol results in increased expression of GEM mRNA] (PMID 18089841)
- Doxycycline inhibits the reaction [Isoproterenol results in decreased expression of GJA1 mRNA] (PMID 18089841)
- Doxycycline inhibits the reaction [Isoproterenol results in increased expression of LCN2 mRNA] (PMID 18089841)
- Doxycycline inhibits the reaction [Isoproterenol results in increased expression of MAP3K6 mRNA] (PMID 18089841)
- Doxycycline inhibits the reaction [Isoproterenol results in increased expression of MAP3K8 mRNA] (PMID 18089841)
- Doxycycline inhibits the reaction [Isoproterenol results in increased phosphorylation of MAPK14 protein] (PMID 18089841)
- Doxycycline inhibits the reaction [Isoproterenol results in increased activity of MMP2] (PMID 18089841)
- Doxycycline inhibits the reaction [Isoproterenol results in increased expression of MMP3 mRNA] (PMID 18089841)
- Doxycycline inhibits the reaction [Isoproterenol results in increased activity of MMP9] (PMID 18089841)
- Doxycycline inhibits the reaction [Toluene 2,4-Diisocyanate results in increased expression of MMP9 mRNA] (PMID 15131573)
- Doxycycline inhibits the reaction [Toluene 2,4-Diisocyanate results in increased expression of MMP9 protein] (PMID 15131573)
- Doxycycline inhibits the reaction [Isoproterenol results in increased expression of MT2 mRNA] (PMID 18089841)
- Doxycycline inhibits the reaction [Isoproterenol results in increased expression of MYH7 mRNA] (PMID 18089841)
- Doxycycline results in decreased stability of and results in decreased expression of NOS2 mRNA (PMID 16365451)
- Doxycycline inhibits the reaction [Isoproterenol results in increased expression of NOX4 mRNA] (PMID 18089841)
- Doxycycline inhibits the reaction [Isoproterenol results in increased expression of OSMR mRNA] (PMID 18089841)
- Doxycycline inhibits the reaction [Isoproterenol results in increased expression of PLA2G7 mRNA] (PMID 18089841)
- Doxycycline inhibits the reaction [Isoproterenol results in increased expression of S100A8 mRNA] (PMID 18089841)
- Doxycycline inhibits the reaction [Isoproterenol results in increased expression of S100A9 mRNA] (PMID 18089841)
- Doxycycline inhibits the reaction [Isoproterenol results in increased expression of S1PR1 mRNA] (PMID 18089841)
- Doxycycline inhibits the reaction [Isoproterenol results in increased expression of S1PR1 protein] (PMID 18089841)
- Doxycycline inhibits the reaction [Isoproterenol results in increased expression of SERPINA3N mRNA] (PMID 18089841)
- Doxycycline inhibits the reaction [Isoproterenol results in decreased expression of SMYD1 mRNA] (PMID 18089841)
- Doxycycline inhibits the reaction [Isoproterenol results in increased expression of SOCS3 mRNA] (PMID 18089841)
- Doxycycline inhibits the reaction [Doxorubicin results in decreased expression of SOD1 protein] (PMID 17673183)
- Doxycycline inhibits the reaction [Isoproterenol results in increased expression of TGFBR2 mRNA] (PMID 18089841)
- Doxycycline inhibits the reaction [Isoproterenol results in increased expression of TRP53INP1 mRNA] (PMID 18089841)

Effects on cell and tissue processes:
- Doxycycline results in increased apoptotic DNA fragmentation, in Macrophages, Cell Line (PMID 9972138)
- Doxycycline results in increased apoptotic process, in Macrophages, Cell Line (PMID 9972138)
